Organism: Homo sapiens
Source: CORUM
Cell line: HEK293 cells
Purification: coimmunoprecipitation; colocalization
Reference: PMID 28882873

Subunits (2):
- ABCA8 (ATP binding cassette subfamily A member 8): ABC-type organic anion transporter ABCA8
- ABCA1 (ATP binding cassette subfamily A member 1): Phospholipid-transporting ATPase ABCA1

Complex: ABCA1-ABCA8 complex
Based on the similarities between ABCA1 and ABCA8, the specific functions of each protein remain a key question. HDLc levels are extremely low in the absence of ABCA1, both in Tangier disease patients and Abca1-/- mice suggesting that ABCA8 does not compensate for the absence of ABCA1. The finding that ABCA8 and ABCA1 interact suggests that these 2 proteins are unlikely to act in completely independent ways to modulate HDL c levels, but rather may act through overlapping pathways.
Functions: cholesterol homeostasis; cholesterol transfer activity
